L-histidine degradation into L-glutamate in Aliivibrio salmonicida (strain LFI1238) (Vibrio salmonicida (strain LFI1238))

Class: Amino-acid degradation

Sub-pathway: N-formimidoyl-L-glutamate from L-histidine
Step 2 of 3: Urocanate hydratase, gene hutU (VSAL_II0707), UniProt B6ERX7, EC 4.2.1.49
  4-imidazolone-5-propanoate = trans-urocanate + H2O [RHEA:13101]
  Cofactors: NAD(+)
  Location: Cytoplasm
  Function: Catalyzes the conversion of urocanate to 4-imidazolone-5-propionate.
  Evidence for the pathway: by sequence model
Step 3 of 3: Imidazolonepropionase, gene hutI (VSAL_II0705), UniProt B6ERX5, EC 3.5.2.7
  4-imidazolone-5-propanoate + H2O = N-formimidoyl-L-glutamate [RHEA:23660]
  Cofactors: Zn(2+), Fe(3+)
  Location: Cytoplasm
  Evidence for the pathway: by sequence model
